Reactions of a LIPID MAPS pathway map (mouse):

Zymosterol => 5alpha-Cholesta-7,24-dien-3beta-ol; enzyme: Ebp
5alpha-Cholesta-7,24-dien-3beta-ol => 7-Dehydrodesmosterol
14-Demethyllanosterol => Zymosterol; enzyme: Hsd17b7/Nsdhl/Sc4mol
Dimethylallyl-PP + Isopentenyl-PP => Geranyl-PP; enzyme: Ggps1/Fdps
7-Dehydrodesmosterol => Desmosterol
Lanosterol => 14-Demethyllanosterol; enzyme: Cyp51/Tm7sf2
Mevalonic acid => Mevalonate-5-P; enzyme: Mvk
Squalene-2,3-epoxide => Lanosterol; enzyme: Lss
Mevalonate-5-PP => Isopentenyl-PP; enzyme: Mvd
Isopentenyl-PP <=> Dimethylallyl-PP; enzyme: Idi1
7-dehydro-cholesterol => Cholesterol; enzyme: Dhcr7
Desmosterol => Cholesterol; enzyme: Dhcr24
Isopentenyl-PP + Geranyl-PP => Farnesyl-PP; enzyme: Fdps/Ggps1
Squalene => Squalene-2,3-epoxide; enzyme: Sqle
Lathosterol => 7-dehydro-cholesterol; enzyme: Sc5d
HMG-CoA => Mevalonic acid; enzyme: Hmgcr
Mevalonate-5-P => Mevalonate-5-PP; enzyme: Pmvk
5alpha-Cholesta-7,24-dien-3beta-ol => Lathosterol
Farnesyl-PP => Squalene; enzyme: Fdft1
Acetoacetyl-CoA + Acetyl-CoA => HMG-CoA; enzyme: Hmgcs1
Cholesterol => Cholesterol esters; enzyme: Soat1/Soat2
Cholesterol => 7alpha-hydroxy-cholesterol
7alpha-hydroxy-cholesterol => 7-oxo-cholesterol
Cholesterol => 4beta-hydroxy-cholesterol
Cholesterol => Cholestenone
Cholesterol => 25-hydroxy-cholesterol; enzyme: Ch25h
Cholesterol => 27-hydroxy-cholesterol
Squalene-2,3-epoxide => Diepoxy-squalene; enzyme: Sqle
Diepoxy-squalene => 24,25-epoxy-cholesterol

The entry described above is Biosynthesis of steroids (Sterols).